Automatic matches of the figure's words to Homo sapiens gene names (unchecked): HMGB1, MYD88, IRAK1, TRAF6, TBK1, IRF3, TIRAP, TLR4
Automatic matches of the figure's words to Mus musculus gene names (unchecked): Hmgb1, Myd88, Traf6, Tbk1, Tirap, Tlr4

Caption: Toll-like receptor 4 signalling. Activation of toll-like receptor 4 (TLR4) by danger associated molecular patterns (DAMPs), like high mobility group box-1 (HMGB-1), heat shock proteins (hsp) and extracellular matrix (ECM) components, leads to downstream signalling via the MyD88 (Myeloid differentiation primary-response protein 88) dependent and MyD88 independent pathway. The MyD88-dependent pathway in which MyD88 and TIRAP (toll-interleukin 1 receptor (TIR) domain containing adaptor protein) or MyD88 adapter-like (Mal) recruits and activates members of the IL-1 receptor-associated kinase (IRAK) family is considered to be the dominant pathway. IRAK activation leads to recruitment of TRAF6 (TNF receptor-associated factor 6) and subsequently activation of transforming growth factor beta-activated kinase 1 (TAK1). Activation of TAK1 then leads to the activation of inhibitor of nuclear factor-κB kinase (IKK), which results in the release of nuclear factor kappa-light-chain-enhancer of activated B cells (NF-κB) from its inhibitor, promoting translocation to the nucleus. The MyD88 independent pathway is mediated by the adapter molecules TIR-domain-containing adapter-inducing interferon-β (TRIF)/TRIF-related adaptor molecule (TRAM) and downstream signalling leads to activation of 2 inhibitor of nuclear factor-κB kinase (IKK) homologs IKKε and TANK-binding Kinase-1 (TBK1), which possibly form a complex together and activate transcription factors NF-κB and IFN-regulatory factor 3 (IRF3). From here, proinflammatory gene transcription is initiated. TLR4 signalling is inhibited by Eritoran and TJ-M2010-2.
Paper: Ischemia and Reperfusion Injury in Kidney Transplantation: Relevant Mechanisms in Injury and Repair. Gertrude J. Nieuwenhuijs-Moeke, et al. J Clin Med. 2020 Jan;9(1):253. PMC7019324, F6
Pathway figure: Toll-like receptor 4 signalling
